penicillin G biosynthetic gene cluster (FunBGCs FBGC00387)

Organism: Aspergillus nidulans FGSC A4
Core enzymes: NRPS

Genes, in cluster order
- penDE (ANIA_02623; XP_050468582.1; 357 aa, -): acyltransferase PenDE
- pcbC (ANIA_02622; XP_660226.1; 331 aa, -): Fe(II)-dependent dioxygenase PcbC
- pcbAB (ANIA_02621; XP_660225.1; 3770 aa, +): nonribosomal peptide synthetase PcbAB

References: PMID 2403928, doi:10.1002/j.1460-2075.1990.tb08106.x